MNXR147503: phosphatidylethanolamine ethanolaminephosphohydrolase

Reaction: phosphatidylethanolamine (MNXM115) + H2O (WATER) = phosphoethanolamine (MNXM187) + H(+) (MNXM1) + 1,2-Diacyl-sn-glycerol (MNXM738570)
Mass and charge balanced.
Compounds:
- phosphatidylethanolamine (MNXM115; chebi:16038), C7H12NO8P*2, charge 0, SMILES [*]C(=O)OCC(COP(=O)(O)OCCN)OC([*])=O
- H2O (WATER; mnx:WATER), H2O, charge 0, SMILES [H]O[H]
- phosphoethanolamine (MNXM187; chebi:58190), C2H7NO4P, charge -1, SMILES [NH3+]CCOP(=O)([O-])[O-]
- H(+) (MNXM1; mnx:PROTON), H, charge 1, SMILES [H+]
- 1,2-Diacyl-sn-glycerol (MNXM738570; keggC:C00641), C5H6O5*2, charge 0, SMILES [*]C(=O)OCC(CO)OC([*])=O
EC numbers: 3.1.4.3 (phospholipase C)

The same reaction in each source database:
- KEGG R02052 (phosphatidylethanolamine ethanolaminephosphohydrolase): Phosphatidylethanolamine + H2O <=> 1,2-Diacyl-sn-glycerol + Ethanolamine phosphate
